Benzalkonium Compounds
Arion lusitanicus, Comparative Toxicogenomics Database, MeSH D001548

Effects on cell and tissue processes:
- Benzalkonium Compounds results in increased positive regulation of mucus secretion, in Body Regions (PMID 21132841)
